# Malignant neoplasm of gastrointestinal tract
Organism: Homo sapiens
Source: DisGeNet, disease

Members (4):
- APC, ERBB2, GDF15, HIC1